MNXR100526: H6' phosphoethanolaminyl transferase, endoplasmic reticulum

Reaction: Diglyceride (MNXM162267) + (phosphoethanolaminyl-dimannosyl),(phosphoethanolaminyl)-mannosyl-glucosaminyl-acylphosphatidylinositol (H7) (MNXM162878) = Phosphatidylethanolamine (MNXM162287) + Phosphoethanolaminyl-trimannosyl-glucosaminyl-acylphosphatidylinositol (H6') (MNXM163885)
Not balanced or not checked.
Compounds:
- Diglyceride (MNXM162267; biggM:dag_cho)
- (phosphoethanolaminyl-dimannosyl),(phosphoethanolaminyl)-mannosyl-glucosaminyl-acylphosphatidylinositol (H7) (MNXM162878; biggM:em2emgacpail_cho)
- Phosphatidylethanolamine (MNXM162287; biggM:pe_cho), C7H12NO8P*2, charge 0, SMILES [*]C(=O)OCC(COP(=O)(O)OCCN)OC([*])=O
- Phosphoethanolaminyl-trimannosyl-glucosaminyl-acylphosphatidylinositol (H6') (MNXM163885; biggM:em3gacpail_cho)

The same reaction in each source database:
- BiGG H6_ETer_cho (H6' phosphoethanolaminyl transferase, endoplasmic reticulum): Diglyceride + (phosphoethanolaminyl-dimannosyl),(phosphoethanolaminyl)-mannosyl-glucosaminyl-acylphosphatidylinositol (H7) = Phosphoethanolaminyl-trimannosyl-glucosaminyl-acylphosphatidylinositol (H6') + Phosphatidylethanolamine
